MNXR192811: dTDP-beta-L-rhamnose:alpha-D-mannopyranosyl-(1->2)-alpha-D-mannopyranosyl-(1->3)-alpha-D-galactopyranosyl-diphospho-ditrans,octacis-undecaprenol 2III-alpha-rhamnosyltransferase (configuration inverting)

Reaction: dTDP-beta-L-rhamnose (MNXM1106112) + G13160 (MNXM1135792) = G13154 (MNXM1135786) + dTDP (MNXM152)
Not balanced or not checked.
EC numbers: 2.4.1.381 (dTDP-Rha:alpha-D-Man-(1->3)-alpha-D-Gal diphosphoundecaprenol alpha-1,2-rahmnosyltransferase)

The same reaction in each source database:
- KEGG R12743 (dTDP-beta-L-rhamnose:alpha-D-mannopyranosyl-(1->2)-alpha-D-mannopyranosyl-(1->3)-alpha-D-galactopyranosyl-diphospho-ditrans,octacis-undecaprenol 2III-alpha-rhamnosyltransferase (configuration inverting)): dTDP-L-rhamnose + G13160 <=> dTDP + G13154
